NMUR2
Organism: Homo sapiens
Protein name: Neuromedin-U receptor 2

Ligands in cell-cell communication lists:
1. NMU (Neuromedin-U): listed by Baccin 2019 (via LIANA), CellChatDB (via LIANA), CellChatDB v2, CellPhoneDB (via LIANA), CellPhoneDB v5, CellTalkDB, Cellinker (via LIANA), ConnectomeDB2025, Guide to Pharmacology (via LIANA), HPMR (via LIANA), LIANA consensus, LRdb, NicheNet v1, NicheNet v2, OmniPath ligrecextra, Pavlicev 2017, Ramilowski 2015, connectomeDB2020, iTALK; NMU signalling; secreted signaling; KEGG: hsa04080; Signaling by Neuromedin; ligand-receptor; secreted ligand; literature supported; stimulation; PMID 10894543, 15292653, 10899166, 15331768, 10887190, 35440625, 36575163
2. NMS (Neuromedin-S): listed by Baccin 2019 (via LIANA), CellChatDB (via LIANA), CellChatDB v2, CellPhoneDB (via LIANA), CellPhoneDB v5, CellTalkDB, Cellinker (via LIANA), ConnectomeDB2025, Guide to Pharmacology (via LIANA), LIANA consensus, LRdb, NicheNet v1, NicheNet v2, OmniPath ligrecextra, Pavlicev 2017, Ramilowski 2015, connectomeDB2020, iTALK; NMU signalling; secreted signaling; Signaling by Neuromedin; ligand-receptor; secreted ligand; literature supported; stimulation; PMID 29288685, 15635449, 35440625
3. (-)-Morphine: listed by MetaLinksDB; metabolite binding; score 382
4. 2-Arachidonyl Glycerol ether: listed by MetaLinksDB; metabolite binding; score 205
5. AGT (Angiotensinogen): listed by NicheNet v1; predicted
6. ANXA1 (Annexin A1): listed by NicheNet v1; predicted
7. APLN (Apelin): listed by NicheNet v1; predicted
8. APP (Amyloid-beta precursor protein): listed by NicheNet v1; predicted
9. AVP (Vasopressin-neurophysin 2-copeptin): listed by NicheNet v1; predicted
10. Acetaldehyde: listed by MetaLinksDB; metabolite binding; score 375
11. Acetylcholine: listed by MetaLinksDB; metabolite activation; score 921
12. Adenosine: listed by MetaLinksDB; metabolite binding; score 921
13. Alfentanil: listed by MetaLinksDB; metabolite binding; score 273
14. Amitriptyline: listed by MetaLinksDB; metabolite binding; score 286
15. Amoxapine: listed by MetaLinksDB; metabolite binding; score 214
16. Amphetamine: listed by MetaLinksDB; metabolite binding; score 275
17. Anandamide: listed by MetaLinksDB; metabolite binding; score 211
18. C3 (Complement C3): listed by NicheNet v1; predicted
19. C5 (Complement C5): listed by NicheNet v1; predicted
20. CCK (Cholecystokinin): listed by NicheNet v1; predicted
21. CCL19 (C-C motif chemokine 19): listed by NicheNet v1; predicted
22. CCL20 (C-C motif chemokine 20): listed by NicheNet v1; predicted
23. CCL21 (C-C motif chemokine 21): listed by NicheNet v1; predicted
24. CCL25 (C-C motif chemokine 25): listed by NicheNet v1; predicted
25. CCL27 (C-C motif chemokine 27): listed by NicheNet v1; predicted
26. CCL28 (C-C motif chemokine 28): listed by NicheNet v1; predicted
27. CCL5 (C-C motif chemokine 5): listed by NicheNet v1; predicted
28. CORT (Cortistatin): listed by NicheNet v1; predicted
29. CXCL10 (C-X-C motif chemokine 10): listed by NicheNet v1; predicted
30. CXCL11 (C-X-C motif chemokine 11): listed by NicheNet v1; predicted
31. CXCL12 (Stromal cell-derived factor 1): listed by NicheNet v1; predicted
32. CXCL13 (C-X-C motif chemokine 13): listed by NicheNet v1; predicted
33. CXCL16 (C-X-C motif chemokine 16): listed by NicheNet v1; predicted
34. CXCL2 (C-X-C motif chemokine 2): listed by NicheNet v1; predicted
35. CXCL3 (C-X-C motif chemokine 3): listed by NicheNet v1; predicted
36. CXCL5 (C-X-C motif chemokine 5): listed by NicheNet v1; predicted
37. CXCL6 (C-X-C motif chemokine 6): listed by NicheNet v1; predicted
38. CXCL9 (C-X-C motif chemokine 9): listed by NicheNet v1; predicted
39. Carvedilol: listed by MetaLinksDB; metabolite binding; score 274
40. Chlorpromazine: listed by MetaLinksDB; metabolite binding; score 267
41. Ciprofloxacin: listed by MetaLinksDB; metabolite binding; score 282
42. Clenbuterol: listed by MetaLinksDB; metabolite binding; score 276
43. Cyclohexylamine: listed by MetaLinksDB; metabolite binding; score 307
44. D-Mannose: listed by MetaLinksDB; metabolite binding; score 322
45. Desipramine: listed by MetaLinksDB; metabolite binding; score 280
46. Dopamine: listed by MetaLinksDB; metabolite binding; score 931
47. EDN1 (Endothelin-1): listed by NicheNet v1; predicted
48. EDN2 (Endothelin-2): listed by NicheNet v1; predicted
49. EDN3 (Endothelin-3): listed by NicheNet v1; predicted
50. F2 (Prothrombin): listed by NicheNet v1; predicted
51. GAL (Galanin peptides): listed by NicheNet v1; predicted
52. GAST (Gastrin): listed by NicheNet v1; predicted
53. GCG (Pro-glucagon): listed by NicheNet v1; predicted
54. GHRL (Appetite-regulating hormone): listed by NicheNet v1; predicted
55. GNRH1 (Progonadoliberin-1): listed by NicheNet v1; predicted
56. GRP (Gastrin-releasing peptide): listed by NicheNet v1; predicted
57. Glycine: listed by MetaLinksDB; metabolite binding; score 368
58. HCRT (Hypocretin neuropeptide precursor): listed by NicheNet v1; predicted
59. HEBP1 (Heme-binding protein 1): listed by NicheNet v1; predicted
60. Histamine: listed by MetaLinksDB; metabolite binding; score 935; metabolite activation
61. INSL5 (Insulin-like peptide INSL5): listed by NicheNet v1; predicted
62. KISS1 (Metastasis-suppressor KiSS-1): listed by NicheNet v1; predicted
63. KNG1 (Kininogen-1): listed by NicheNet v1; predicted
64. MG(0:0/20:4(5Z,8Z,11Z,14Z)/0:0): listed by MetaLinksDB; metabolite binding; score 910
65. NMB (Neuromedin-B): listed by NicheNet v1; predicted
66. NPB (Neuropeptide B): listed by NicheNet v1; predicted
67. NPFF (Pro-FMRFamide-related neuropeptide FF): listed by NicheNet v1; predicted
68. NPS (Neuropeptide S): listed by NicheNet v1; predicted
69. NPW (Neuropeptide W): listed by NicheNet v1; predicted
70. NPY (Pro-neuropeptide Y): listed by NicheNet v1; predicted
71. NTS (Neurotensin/neuromedin N): listed by NicheNet v1; predicted
72. Norepinephrine: listed by MetaLinksDB; metabolite binding; score 922
73. Nortriptyline: listed by MetaLinksDB; metabolite binding; score 286
74. OXT (Oxytocin-neurophysin 1 proprotein): listed by NicheNet v1; predicted
75. Oxymetazoline: listed by MetaLinksDB; metabolite binding; score 270
76. PA(16:0/16:0): listed by MetaLinksDB; metabolite binding; score 322
77. PDYN (Proenkephalin-B): listed by NicheNet v1; predicted
78. PE(16:0/16:0): listed by MetaLinksDB; metabolite binding; score 322
79. PENK (Proenkephalin-A): listed by NicheNet v1; predicted
80. PF4 (Platelet factor 4): listed by NicheNet v1; predicted
81. PMCH (Pro-MCH): listed by NicheNet v1; predicted
82. PNOC (Prepronociceptin): listed by NicheNet v1; predicted
83. POMC (Pro-opiomelanocortin): listed by NicheNet v1; predicted
84. PPBP (Platelet basic protein): listed by NicheNet v1; predicted
85. PPY (Pancreatic polypeptide prohormone): listed by NicheNet v1; predicted
86. PROK1 (Prokineticin-1): listed by NicheNet v1; predicted
87. PROK2 (Prokineticin-2): listed by NicheNet v1; predicted
88. PYY (Peptide YY): listed by NicheNet v1; predicted
89. Palmitic acid: listed by MetaLinksDB; metabolite binding; score 945; metabolite activation
90. Polyoxyethylene 40 monostearate: listed by MetaLinksDB; metabolite binding; score 287
91. Prazosin: listed by MetaLinksDB; metabolite binding; score 366
92. Prostaglandin E1: listed by MetaLinksDB; metabolite binding; score 271
93. Prostaglandin E2: listed by MetaLinksDB; metabolite binding; score 928
94. QRFP (Orexigenic neuropeptide QRFP): listed by NicheNet v1; predicted
95. RLN3 (Relaxin-3): listed by NicheNet v1; predicted
96. Retinal: listed by MetaLinksDB; metabolite binding; score 322
97. SAA1 (Serum amyloid A-1 protein): listed by NicheNet v1; predicted
98. SST (Somatostatin): listed by NicheNet v1; predicted
99. Serotonin: listed by MetaLinksDB; metabolite binding; score 928
100. TAC1 (Protachykinin-1): listed by NicheNet v1; predicted
101. TAC3 (Tachykinin-3): listed by NicheNet v1; predicted
102. TRH (Pro-thyrotropin-releasing hormone): listed by NicheNet v1; predicted
103. Tamsulosin: listed by MetaLinksDB; metabolite binding; score 325
104. Thioproperazine: listed by MetaLinksDB; metabolite binding; score 275
105. Thromboxane A2: listed by MetaLinksDB; metabolite inhibition; score 921
106. Thymidine: listed by MetaLinksDB; metabolite binding; score 205
107. Trazodone: listed by MetaLinksDB; metabolite binding; score 209
108. Trehalose: listed by MetaLinksDB; metabolite binding; score 322
109. UTS2 (Urotensin-2): listed by NicheNet v1; predicted
110. UTS2B (Urotensin-2B): listed by NicheNet v1; predicted
111. Uridine 5'-diphosphate: listed by MetaLinksDB; metabolite binding; score 917
112. Valsartan: listed by MetaLinksDB; metabolite binding; score 417; metabolite activation
113. XCL1 (Lymphotactin): listed by NicheNet v1; predicted
114. XCL2 (Cytokine SCM-1 beta): listed by NicheNet v1; predicted
115. beta-Ionone: listed by MetaLinksDB; metabolite binding; score 322